# Stilbenoid, diarylheptanoid and gingerol biosynthesis
KEGG reference pathway map00945
Class: Metabolism > Biosynthesis of other secondary metabolites

Stilbenoids are a group of phenolic compounds, biosynthetically interrelated through their common origin from a C6-C2-C6 intermediate, such as resveratol found in grapes. Stilbenoids can also exist as glycosides (e.g., piceid). Combretastatins are potentially useful stilbenoid natural products with known antitumor activity. Diarylheptanoid is a compound group having phenyl rings at 1,7 positions of n-heptane (C6-C7-C6), such as curcumin found in the ginger family. [6]-Gingerol is a major active component of ginger and has diverse pharmacologic effects.

## Reactions
  Cinnamoyl-CoA => Pinosylvin. Reaction R02505: 3 Malonyl-CoA + Cinnamoyl-CoA <=> 4 CoA + Pinosylvin + 4 CO2 [EC 2.3.1.146]. Catalysed by pinosylvin synthase (STS, K13231).
  Cinnamoyl-CoA => p-Coumaroyl-CoA. Reaction R08815: Cinnamoyl-CoA + [Reduced NADPH---hemoprotein reductase] + Oxygen <=> p-Coumaroyl-CoA + [Oxidized NADPH---hemoprotein reductase] + H2O [EC 1.14.14.91, 1.14.13.11]. Catalysed by trans-cinnamate 4-monooxygenase (CYP73A, K00487). Genes: Arabidopsis C4H.
  p-Coumaroyl-CoA => Resveratrol. Reaction R01614: 3 Malonyl-CoA + p-Coumaroyl-CoA <=> 4 CoA + Resveratrol + 4 CO2 [EC 2.3.1.95]. Catalysed by stilbene synthase (ST, K13232).
  Reaction R04257: Resveratrol <=> Piceatannol [EC 1.14.-.-].
  Resveratrol => Pterostilbene. Reaction R09872: 2 S-Adenosyl-L-methionine + Resveratrol <=> 2 S-Adenosyl-L-homocysteine + Pterostilbene [EC 2.1.1.240]. Catalysed by trans-resveratrol di-O-methyltransferase (ROMT, K16040).
  Resveratrol => 4'-O-Methyl-trans-resveratrol. Reaction R13428: S-Adenosyl-L-methionine + Resveratrol <=> S-Adenosyl-L-homocysteine + 4'-O-Methyl-trans-resveratrol [EC 2.1.1.399]. Catalysed by resveratrol 4'-O-methyltransferase (OMT1, K27984).
  p-Coumaroyl-CoA => 4-Coumaroylshikimate. Reaction R02416: p-Coumaroyl-CoA + Shikimate <=> CoA + 4-Coumaroylshikimate [EC 2.3.1.133]. Catalysed by shikimate O-hydroxycinnamoyltransferase (HCT, K13065). Genes: Arabidopsis SHT, HCT, AT5G57840.
  4-Coumaroylshikimate => 5-O-Caffeoylshikimic acid. Reaction R06582: 4-Coumaroylshikimate + [Reduced NADPH---hemoprotein reductase] + Oxygen <=> 5-O-Caffeoylshikimic acid + [Oxidized NADPH---hemoprotein reductase] + H2O [EC 1.14.14.96]. Catalysed by 5-O-(4-coumaroyl)-D-quinate 3'-monooxygenase (CYP98A, C3'H, K09754). Genes: Arabidopsis CYP98A3.
  5-O-Caffeoylshikimic acid => Caffeoyl-CoA. Reaction R07433: 5-O-Caffeoylshikimic acid + CoA <=> Caffeoyl-CoA + Shikimate [EC 2.3.1.133]. Catalysed by shikimate O-hydroxycinnamoyltransferase (HCT, K13065). Genes: Arabidopsis SHT, HCT, AT5G57840.
  Caffeoyl-CoA => Feruloyl-CoA. Reaction R01942: S-Adenosyl-L-methionine + Caffeoyl-CoA <=> S-Adenosyl-L-homocysteine + Feruloyl-CoA [EC 2.1.1.104]. Catalysed by caffeoyl-CoA O-methyltransferase (K00588). Genes: Arabidopsis AT1G24735, CCOAMT, AT4G26220, CCoAOMT1.
  Feruloyl-CoA => 1-Dehydro-[6]-gingerdione. Reaction R08797: Feruloyl-CoA + Malonyl-CoA + Hexanoyl-CoA + H2O <=> 1-Dehydro-[6]-gingerdione + 3 CoA + 2 CO2.
  Reaction R08800: 1-Dehydro-[6]-gingerdione <=> [6]-Gingerol.
  Feruloyl-CoA => Feruloyl-diketide-CoA. Reaction R08806: Feruloyl-CoA + Malonyl-CoA <=> Feruloyl-diketide-CoA + CoA + CO2 [EC 2.3.1.218]. Catalysed by phenylpropanoylacetyl-CoA synthase (DCS, K13233).
  Feruloyl-diketide-CoA => Demethoxycurcumin. Reaction R08809: Feruloyl-diketide-CoA + p-Coumaroyl-CoA + H2O <=> Demethoxycurcumin + 2 CoA + CO2 [EC 2.3.1.219]. Catalysed by curcumin/demethoxycurcumin synthase (CURS3, K17211).
  Reaction R08812: Demethoxycurcumin <=> Curcumin.
  Curcumin => Curcumin monoglucoside. Reaction R08813: Curcumin + UDP-glucose <=> Curcumin monoglucoside + UDP [EC 2.4.1.-]. Catalysed by UDP-glucose glucosyltransferase (CAUGT2, K13235).
  Curcumin monoglucoside => Curcumin diglucoside. Reaction R08814: Curcumin monoglucoside + UDP-glucose <=> Curcumin diglucoside + UDP [EC 2.4.1.-]. Catalysed by UDP-glucose glucosyltransferase (CAUGT2, K13235).
  Feruloyl-diketide-CoA => Curcumin. Reaction R08810: Feruloyl-diketide-CoA + Feruloyl-CoA + H2O <=> Curcumin + 2 CoA + CO2 [EC 2.3.1.217]. Catalysed by curcumin synthase (CURS1_2, K13234); curcumin/demethoxycurcumin synthase (CURS3, K17211).
  p-Coumaroyl-CoA => p-Coumaroyl quinic acid. Reaction R07432: p-Coumaroyl-CoA + Quinate <=> CoA + p-Coumaroyl quinic acid [EC 2.3.1.133]. Catalysed by shikimate O-hydroxycinnamoyltransferase (HCT, K13065). Genes: Arabidopsis SHT, HCT, AT5G57840.
  p-Coumaroyl quinic acid => Chlorogenate. Reaction R04342: p-Coumaroyl quinic acid + [Reduced NADPH---hemoprotein reductase] + Oxygen <=> Chlorogenate + [Oxidized NADPH---hemoprotein reductase] + H2O [EC 1.14.14.96]. Catalysed by 5-O-(4-coumaroyl)-D-quinate 3'-monooxygenase (CYP98A, C3'H, K09754). Genes: Arabidopsis CYP98A3.
  Chlorogenate => Caffeoyl-CoA. Reaction R01945: Caffeoyl-CoA + Quinate <=> CoA + Chlorogenate [EC 2.3.1.133, 2.3.1.99]. Catalysed by shikimate O-hydroxycinnamoyltransferase (HCT, K13065). Genes: Arabidopsis SHT, HCT, AT5G57840.
  Reaction R07436: p-Coumaroyl-CoA <=> Caffeoyl-CoA [EC 1.14.13.-].
  p-Coumaroyl-CoA => 1-(4-Hydroxyphenyl)-1-decene-3,5-dione. Reaction R08796: p-Coumaroyl-CoA + Malonyl-CoA + Hexanoyl-CoA + H2O <=> 1-(4-Hydroxyphenyl)-1-decene-3,5-dione + 3 CoA + 2 CO2.
  Reaction R08798: 1-(4-Hydroxyphenyl)-1-decene-3,5-dione <=> 5-Hydroxy-1-(4-hydroxyphenyl)-3-decanone.
  Reaction R08802: 5-Hydroxy-1-(4-hydroxyphenyl)-3-decanone <=> 1-(3,4-Dihydroxyphenyl)-5-hydroxy-3-decanone.
  1-(3,4-Dihydroxyphenyl)-5-hydroxy-3-decanone <=> [6]-Gingerol. Reaction R08804: 1-(3,4-Dihydroxyphenyl)-5-hydroxy-3-decanone + S-Adenosyl-L-methionine <=> [6]-Gingerol + S-Adenosyl-L-homocysteine [EC 2.1.1.-].
  Reaction R08801: 1-(4-Hydroxyphenyl)-1-decene-3,5-dione <=> 1-(3,4-Dihydroxyphenyl)-1-decene-3,5-dione.
  Reaction R08799: 1-(3,4-Dihydroxyphenyl)-1-decene-3,5-dione <=> 1-(3,4-Dihydroxyphenyl)-5-hydroxy-3-decanone.
  1-(3,4-Dihydroxyphenyl)-1-decene-3,5-dione => 1-Dehydro-[6]-gingerdione. Reaction R08803: 1-(3,4-Dihydroxyphenyl)-1-decene-3,5-dione + S-Adenosyl-L-methionine <=> 1-Dehydro-[6]-gingerdione + S-Adenosyl-L-homocysteine [EC 2.1.1.-].
  p-Coumaroyl-CoA => p-Coumaroyl-diketide-CoA. Reaction R08805: p-Coumaroyl-CoA + Malonyl-CoA <=> p-Coumaroyl-diketide-CoA + CoA + CO2 [EC 2.3.1.218]. Catalysed by phenylpropanoylacetyl-CoA synthase (DCS, K13233).
  p-Coumaroyl-diketide-CoA => Bisdemethoxycurcumin. Reaction R08807: p-Coumaroyl-diketide-CoA + p-Coumaroyl-CoA + H2O <=> Bisdemethoxycurcumin + 2 CoA + CO2 [EC 2.3.1.219]. Catalysed by curcumin/demethoxycurcumin synthase (CURS3, K17211).
  Reaction R08811: Bisdemethoxycurcumin <=> Demethoxycurcumin.
  p-Coumaroyl-diketide-CoA => Demethoxycurcumin. Reaction R08808: p-Coumaroyl-diketide-CoA + Feruloyl-CoA + H2O <=> Demethoxycurcumin + 2 CoA + CO2 [EC 2.3.1.217]. Catalysed by curcumin synthase (CURS1_2, K13234); curcumin/demethoxycurcumin synthase (CURS3, K17211).
  p-Coumaroyl-CoA => Bisdemethoxycurcumin. Reaction R10233: 2 p-Coumaroyl-CoA + Malonyl-CoA + H2O <=> 3 CoA + Bisdemethoxycurcumin + 2 CO2 [EC 2.3.1.211]. Catalysed by bisdemethoxycurcumin synthase (CUS, K17212).

## Related pathways
  Phenylpropanoid biosynthesis (map00940)

## References
  Katsuyama Y et al. Curcuminoid biosynthesis by two type III polyketide synthases in the herb Curcuma longa. J Biol Chem 284:11160-70 (2009) doi:10.1074/jbc.M900070200
  Ramirez-Ahumada Mdel C et al. Biosynthesis of curcuminoids and gingerols in turmeric (Curcuma longa) and ginger (Zingiber officinale): identification of curcuminoid synthase and hydroxycinnamoyl-CoA thioesterases. Phytochemistry 67:2017-29 (2006) doi:10.1016/j.phytochem.2006.06.028
  Masada S et al. A single amino acid in the PSPG-box plays an important role in the catalytic function of CaUGT2 (Curcumin glucosyltransferase), a Group D Family 1 glucosyltransferase from Catharanthus roseus. FEBS Lett 581:2605-10 (2007) doi:10.1016/j.febslet.2007.05.002
  PubMed ids linked to this entry: 16890967, 17509574, 19258320
